Organism: Pseudomonas aeruginosa PAO1
Location: Cytoplasmic Membrane
General function: phosphorylation, signal transduction
Specific function: transferase activity, transferring phosphorus-containing groups, phosphorelay sensor kinase activity, signal transducer activity

Protein: probable two-component sensor (PA4036)